Hub target-pathway network (67 nodes and 95 edges)
The Mechanism of “Treating Different Diseases with the Same Treatment” by Qiangji Jianpi Decoction in Ankylosing Spondylitis Combined with Inflammatory Bowel Disease: A Comprehensive Analysis of Multiple Methods. Xuhong Zhang, et al. Gastroenterol Res Pract. 2024;2024(NA). PMC11132832, F5

(a) Hub target-pathway network (67 nodes and 95 edges). (b) Hub target-miRNA network (103 nodes and 121 edges). The larger the shapes, the more edges the target connected

Text mining of the figure suggests these Homo sapiens genes: TH, IFNG, TGFB1, PANCR
